(2Z,6E)-farnesyl diphosphate = gamma-cadinene + diphosphate
Rhea reaction RHEA:68848

Left side:
- (2Z,6E)-farnesyl diphosphate [2-cis,6-trans-farnesyl diphosphate(3−)]: CHEBI:162247; formula C15H25O7P2, charge -3; SMILES CC(C)=CCC/C(C)=C/CC/C(C)=C\COP(=O)([O-])OP(=O)([O-])[O-]
Right side:
- gamma-cadinene [γ-cadinene]: CHEBI:180496; formula C15H24, charge 0; SMILES C=C1CCC(C(C)C)C2C=C(C)CCC12
- diphosphate [diphosphate(3−)]: CHEBI:33019; formula HO7P2, charge -3; SMILES O=P([O-])([O-])OP(=O)([O-])O
Reaction SMILES (left to right): CC(C)=CCC/C(C)=C/CC/C(C)=C\COP(=O)([O-])OP(=O)([O-])[O-]>>C=C1CCC(C(C)C)C2C=C(C)CCC12.O=P([O-])([O-])OP(=O)([O-])O
Status: approved, chemically balanced.
General form of 1 reaction(s):
- (2Z,6E)-farnesyl diphosphate = (-)-gamma-cadinene + diphosphate (RHEA:28639)

Literature: PMID:26936952
